Streptomycin 6-phosphotransferase (aphD, UniProt B1W379)

Organism: not recorded

Reactions catalysed
Streptomycin 6-phosphate + Adenosine triphosphate <=> Streptomycin + Adenosine diphosphate